Comp6Propofol_0 (Physiome JSim model)

MODEL NUMBER: 0266 MODEL NAME: Comp6Propofol SHORT DESCRIPTION: A six compartment physiological model of induction of anaesthesia with propofol in sheep. DIAGRAM: See diagram under the Images TAB.
DETAILED DESCRIPTION: From the abstract of the paper (see first reference):
"We describe a six-compartment physiological model of the kinetics and dynamics of induction of anaesthesia with propofol in sheep. It includes a faithful description of initial bolus kinetics caused by accurate representations of the inter-relationships between initial vascular mixing, lung kinetics and cardiac output, the use of the brain as the target organ for propofol anaesthesia (two-compartment sub-model with slight membrane limitation), a description of the effects of propofol-induced changes in cerebral blood flow and a combined description of systemic kinetics as two tissue pools. Variables for the model were estimated from an extensive in vivo data set using hybrid modelling. Propofol was characterized by rapid transit through the lungs, but a slower transit time though the brain, leading to significant delay between arterial blood concentrations and cerebral effects."
KEY WORDS: Compartment, compartmental, Comp6Propofol, propofol, anaesthesia, induction, pharmacokinetics, physiological, sheep, Tutorial, Data, Publication
REFERENCES: G. L. Ludbrook and R. N. Upton. A physiological model of induction of anaesthesia with propofol in sheep. 1. Structure and estimation of variables. British Journal of Anaesthesia, Vol 79, Issue 4 497-504. http://bja.oxfordjournals.org/cgi/content/abstract/79/4/497
G. L. Ludbrook and R. N. Upton. A physiological model of induction of anaesthesia with propofol in sheep. 2. Model analysis and implications for dose requirements. British Journal of Anaesthesia, Vol 79, Issue 4 505-513. http://bja.oxfordjournals.org/cgi/content/abstract/79/4/505
Upton, R.N., A model of the first pass passage of drums from i.v. injection site to the heart-parameter estimates for lignocaine in the shape, 1996 British J. of Anaesth, 77, 764-772.
REVISION HISTORY: Dec 2009: GR Revision graphs, data, notes, parameter sets to match model. Reformatted in accordance with standards. Revised by: BEJ:15jun29 : add reference, update copyright, save default optimization fit, add plots and new param sets.
When citing JSim please use this reference: Butterworth E, Jardine BE, Raymond GM, Neal ML, Bassingthwaighte JB. JSim, an open-source modeling system for data analysis [v3; ref status: indexed, http://f1000r.es/3n0] F1000Research 2014, 2:288 (doi: 10.12688/f1000research.2-288.v3)


Rules and equations
- Cinj = {dose / T / Qt if time < T * 0.0166667; otherwise 0} * 60
- d(Css)/dt = (Qbrain * (Cart - Css) + PS * (Cbp - Css)) / Vbc
- d(C1)/dt = (Q1 * Cart - Q1 * C1 - Cl_hep * C1) / V1
- d(C2)/dt = (Q2 * Cart - Q2 * C2) / V2
- d(Cpa)/dt = (Qt * (Cinj - Cpa) + Q1 * C1 + Q2 * C2 + Qbrain * Css) / Vmix
- d(Cbp)/dt = PS * (Css - Cbp) / Vbp
- Cart = Carttemp * (1 - Elung * 0.01)
- Qbrain = Qbb * (1 - Qred * 0.01)
- Q1 = (Qt - Qbrain) * F
- Q2 = (Qt - Qbrain) * (1 - F)
- Elung = 1 / (0.006623 * Cpa + 0.01257)
- Qred = {Qredtemp if Qredtemp < Qmax; otherwise Qmax}
- Ainc = SA * Cbp
- Qredtemp = SQ * Cbp
- d(Carttemp)/dt = Qt / Vlung * (Cpa - Carttemp)

Parameters
Vbc = 0.143 litre; PS = 0.032 L/min; SQ = 19.82 L/mg; Cbp = 0 mg/L; T = 20 second; Vmix = 0.255 litre; SA = 85 L/mg; F = 0.75; Vlung = 3.607 litre; Qt = 5.6 L/min; V2 = 570 litre; V1 = 15.67 litre
Css = 0 mg/L; C2 = 0 mg/L; dose = 200 mg; Qbb = 0.04 L/min; C1 = 0 mg/L; Cpa = 0 mg/L; Qmax = 50; Carttemp = 0 mg/L; Cl_hep = 1.12 L/min; Vbp = 0.035 litre